Organism: Homo sapiens

Regulation collected from pathway and interaction resources:
DKK1 (Dickkopf-related protein 1) inhibits [this gene product] [ACSN, CellChatDB-cofactors; PMID 11448771, 17804805, 22807036]
SIX3 (Homeobox protein SIX3) inhibits [this gene product] [SPIKE; PMID 20890044]
Signalling regulators without a cited paper, each inhibits [this gene product]: CER1, SFRP1, SFRP2, SFRP4, SFRP5, WIF1 [CellChatDB-cofactors, CellPhoneDB, Wang]; DKK2, DKK4, DRAXIN, IGFBP4, NOTUM, SERPINF1, SOST, SOSTDC1 [CellChatDB-cofactors]; FRZB [CellChatDB-cofactors, CellPhoneDB]
Signalling regulators without a cited paper, each activates [this gene product]: GLI1, GLI2, GLI3 [Wang]; PORCN [CellChatDB-cofactors, Wang]; RSPO1, RSPO2, RSPO3, RSPO4 [CellChatDB-cofactors]
GLI3 (Transcription activator GLI3) induces transcription of [this gene product] [ExTRI, Pavlidis2021; PMID 21452227, 22235033]
ETV4 (ETS translocation variant 4) induces transcription of [this gene product] [Pavlidis2021; PMID 26656997]
hsa-miR-4757-3p targets the mRNA of [this gene product] [miRTarBase; PMID 36814555]

Intercellular roles and location: ecm, ligand, secreted

Target: WNT8B
Identifier: Q93098
Protein name: Protein Wnt-8b